Ortholog: transmembrane protein 263
KEGG ortholog K28438
Symbol: TMEM263

## Genes in model organisms
Homo sapiens (human): TMEM263
Rattus norvegicus (rat): Tmem263
